Regulon: SO1578 regulon
Organism: Shewanella oneidensis MR-1
Source: RegPrecise 3
Regulator type: Transcription factor
Regulation mode: repressor
Size: 3 genes in 2 operons
Method: comparative genomics reconstruction; positions are relative to the first gene's start codon
Biological process: Glutathione metabolism
Regulator family: TetR
Regulator locus tag: SO1578
Regulog: SO1578 - Shewanellaceae

Regulated operons:
Operon SO1577-SO1576
  Site: CTAACCGATCGTTCCGTTAA at -63 (score 6.6)
  SO1577 (SO_1577): Glutathione S-transferase (EC 2.5.1.18)
  SO1576 (SO_1576): Glutathione S-transferase (EC 2.5.1.18)
Operon SO1578
  Site: TTAACGGAACGATCGGTTAG at -112 (score 6.6)
  SO1578 (SO_1578): Transcriptional regulator, TetR family
